Organism: Maridesulfovibrio salexigens (strain ATCC 14822 / DSM 2638 / NCIMB 8403 / VKM B-1763) (Desulfovibrio salexigens)

Sub-pathway: protein N(6)-(lipoyl)lysine from octanoyl-[acyl-carrier-protein]
Step 1 of 2: Octanoyltransferase, gene lipB (Desal_2805), UniProt C6BZY6, EC 2.3.1.181
  octanoyl-[ACP] + L-lysyl-[protein] = N(6)-octanoyl-L-lysyl-[protein] + holo-[ACP] + H(+) [RHEA:17665]
  Location: Cytoplasm
  Function: Catalyzes the transfer of endogenously produced octanoic acid from octanoyl-acyl-carrier-protein onto the lipoyl domains of lipoate-dependent enzymes. Lipoyl-ACP can also act as a substrate although octanoyl-ACP is likely to be the physiological substrate.
  Evidence for the pathway: by sequence model

Pathway: protein lipoylation via endogenous pathway (protein modification) in Maridesulfovibrio salexigens (strain ATCC 14822 / DSM 2638 / NCIMB 8403 / VKM B-1763) (Desulfovibrio salexigens).
